Transport of Mature Transcript to Cytoplasm

Organism: Homo sapiens
Source: Reactome R-HSA-72202; GO: mRNA export from nucleus (GO:0006406)

Transport of mRNA through the Nuclear Pore Complex (NPC) is a dynamic process involving distinct machinery and receptor subsets. The separation of the two compartments and the regulation of this transport provide spatial and temporal control over mRNA expression and ultimately control over translation. It should be noted that mRNA export does not rely on a specific motif in the mRNA molecule, but rather transport appears to be coupled to processing and regulation. The specific proteins that are bound to the mRNA determine when it will be transported to the cytoplasm. This limitation insures that transport overwhelmingly favors transport of fully processed mRNA molecules.

Parent pathway: Processing of Capped Intron-Containing Pre-mRNA
Sub-pathways:
- Transport of Mature mRNA derived from an Intron-Containing Transcript
- Transport of Mature mRNAs Derived from Intronless Transcripts

Genes (sub-pathways included) (83): AAAS, ALYREF, CASC3, CDC40, CHTOP, CPSF1, CPSF2, CPSF3, CPSF4, DDX39A, DDX39B, DHX38, EIF4A3, EIF4E, FIP1L1, FYTTD1, GLE1, LUZP4, MAGOH, MAGOHB, NCBP1, NCBP2, NDC1, NUP107, NUP133, NUP153, NUP155, NUP160, NUP188, NUP205, NUP210, NUP214, NUP35, NUP37, NUP42, NUP43, NUP50, NUP54, NUP58, NUP62, NUP85, NUP88, NUP93, NUP98, NXF1, NXF2, NXT1, POLDIP3, POM121, POM121C, RAE1, RANBP2, RBM8A, RNPS1, SARNP, SEC13, SEH1L, SLBP, SLU7, SRRM1, SRSF1, SRSF11, SRSF2, SRSF3, SRSF4, SRSF5, SRSF6, SRSF7, SRSF9, SYMPK, THOC1, THOC2, THOC3, THOC5, THOC6, THOC7, TPR, U2AF1, U2AF1L4, U2AF2, UPF3B, WDR33, ZC3H11A